Complex: CHRAC chromatin remodeling complex
Organism: Homo sapiens
Complex Portal accession: CPX-785
Also called: ACF1:CHRAC1:POLE3:SMARCA5 complex; WCRF180:CHRAC1:POLE3:SMARCA5 complex; HSPC317:CHRAC1:POLE3:SMARCA5 complex; BAZ1A:CHRAC15:POLE3:SMARCA5 complex; BAZ1A:CHRAC1:CHRAC17:SMARCA5 complex; BAZ1A:CHRAC1:POLE3:SNF2H complex; BAZ1A:CHRAC1:POLE3:WCRF135 complex

ATP-dependent chromatin remodeling complex required for efficient DNA replication through highly condensed chromatin. It facilitates this process by mediating the sliding of nucleosomes from an end position to the center of a 248 base pair rDNA without causing major trans displacement of histones.

Properties: Molecular weight is approximately 800 kDa. The CHRAC1 and POLE3 proteins both contain a histone-fold domain of the H2A-H2B type. They bind to each other, forming a complex that cooperatively binds to both the BAZ1A N-terminal region and to DNA, facilitating nucleosome sliding. BAZ1A binds SMARCA5. SMARCA5 is the primary motor of the nucleosome remodeling, whereas BAZ1A enhances and directs the process.

Gene Ontology: CHRAC (GO:0008623); pericentric heterochromatin (GO:0005721); ATPase activity (GO:0016887); nucleosome assembly (GO:0006334); regulation of DNA replication (GO:0006275); rDNA binding (GO:0000182); chromatin remodeling (GO:0006338); ATPase-dependent chromatin remodeler activity (GO:0140658)

Components:
- SMARCA5 (SWI/SNF-related matrix-associated actin-dependent regulator of chromatin subfamily A member 5, UniProt O60264)
- POLE3 (DNA polymerase epsilon subunit 3, UniProt Q9NRF9)
- CHRAC1 (Chromatin accessibility complex protein 1, UniProt Q9NRG0)
- BAZ1A (Bromodomain adjacent to zinc finger domain protein 1A, UniProt Q9NRL2)

EC: 3.6.4
hu.MAP: huMAP3_06403.1
Evidence: biological system reconstruction evidence based on inference from background scientific knowledge used in manual assertion (ECO:0005547)
References: PMID 12434153, PMID 14759371, PMID 10880450